Caption: Signaling pathway of FGWYD-VD PPI network ((a) herb-target-signaling pathway network; blue, pink, and purple circles stand for the FGWYD target, VD genes, and the FGWYD-VD target, respectively; red diamonds stand for pathway; green hexagons stand for herb; (b) bubble chart of signaling pathway; x-axis stands for fold enrichment).
Paper: Systems Biology and Chemoinformatics-Based Strategies to Explore the Biological Mechanism of Fugui Wenyang Decoction in Treating Vascular Dementia Rats. Kailin Yang, et al. Oxid Med Cell Longev. 2021;2021:6693955. PMC8517630, F9
Pathway figure: Systems Biology and Chemoinformatics-Based Strategies to Explore the Biological Mechanism of Fugui Wenyang Decoction in Treating Vascular Dementia Rats
